# Neuraminidase (gene NA, UniProt Q6DPJ8, HMDBP14280)

Organism: Influenza A virus (A/Ck/HK/YU22/2002(H5N1))
EC: 3.2.1.18
Specific function: Catalyzes the removal of terminal sialic acid residues from viral and cellular glycoconjugates. Cleaves off the terminal sialic acids on the glycosylated HA during virus budding to facilitate virus release. Additionally helps virus spread through the circulation by further removing sialic acids from the cell surface. These cleavages prevent self-aggregation and ensure the efficient spread of the progeny virus from cell to cell. Otherwise, infection would be limited to one round of replication. Described as a receptor-destroying enzyme because it cleaves a terminal sialic acid from the cellular receptors. May facilitate viral invasion of the upper airways by cleaving the sialic acid moieties on the mucin of the airway epithelial cells. Likely to plays a role in the budding process through its association with lipid rafts during intracellular transport. May additionally display a raft-association independent effect on budding. Plays a role in the determination of host range restriction on replication and virulence. Sialidase activity in late endosome/lysosome traffic seems to enhance virus replication.
Domains: Neur (PF00064)

## Gene Ontology
Biological process: viral budding from plasma membrane; carbohydrate metabolic process
Cellular component: virion membrane; host cell plasma membrane; integral to membrane
Molecular function: exo-alpha-(2->8)-sialidase activity; exo-alpha-(2->6)-sialidase activity; exo-alpha-(2->3)-sialidase activity; metal ion binding

## References
PMID 15241415